Functions of the Drosophila JAK-STAT pathway
Functions of the Drosophila JAK-STAT pathway. Marc Amoyel, et al. JAKSTAT. 2012 Jul 1;1(3):176-183. PMC3670241, F4

Figure 4. Testis stem cell niche. (A) Hub cells are post-mitotic and function as a niche to support two populations of stem cells, germline stem cells (GSCs) (pink/red) and cyst stem cells (CySCs) (dark blue). GSCs can divide asymmetrically to self-renew and give rise to gonialblasts (GB), which undergo four mitoses with incomplete cytokinesis to generate spermatogonia. CySCs also divide asymmetrically but their progeny, the cyst cells (light blue), are post-mitotic, and envelop the developing germ cells while providing required support for their developmental progression. (B) Hub cells secrete the JAK-STAT ligand Upd. STAT92E activation (pSTAT) is required for CySC self-renewal and for adhesion to the niche in GSCs but for not GSC self-renewal per se. The STAT92E target genes zfh1 and chinmo are also required for CySC self-renewal. In addition, hub cells produce bone morphogenetic proteins (BMPs) and activation of BMP signaling in GSCs is required for their self-renewal. Furthermore, sustained activation of the JAK-STAT pathway or mis-expression of its targets zfh1 and chinmo in CySCs causes BMP expression and expands both the CySC and GSC populations.

Possible Drosophila melanogaster genes, matched automatically to the figure's text: cyst, Gsc, gb
